Organism: Homo sapiens
Source: CORUM
Cell line: in vitro
Purification: x-ray crystallography
Reference: PMID 19674967

Subunits (2):
- PTHLH (parathyroid hormone like hormone): Parathyroid hormone-related protein
- PTH1R (parathyroid hormone 1 receptor): Parathyroid hormone/parathyroid hormone-related peptide receptor

Complex: PTH1R-PTHLH complex
Parathyroid hormone (PTH) and PTH-related protein (PTHrP) are two related peptides that control calcium/phosphate homeostasis and bone development, respectively, through activation of the PTH/PTHrP receptor (PTH1R), a class B G protein-coupled receptor (PMID: 19674967). Parathyroid hormone-related protein (PTHLH) is posttranslationally cleaved into three peptides, the peptide in this complex is PTHrP[1-36].
Functions: G protein-coupled receptor signaling pathway; phosphate ion homeostasis; calcium ion homeostasis; bone development
Disease: Both parathyroid hormone (PTH) and PTH-related protein (PTHrP) hold clinical interest for their capacities to stimulate bone formation (PMID: 19674967).
Drugs: Abaloparatide is a synthetic analogue of the 34 amino-terminal residues of human parathyroid hormone-related protein (PTHrP) (PMID: 36482086).
